Relations between molecules in a Homo sapiens pathway from PathBank.
Pathway Commons derived these pairs by rule from the database's reactions. Any PMIDs belong to those reactions, and may not test the pair.

- ABAT catalyses a step that precedes the step catalysed by ALDH2, AOX1; ALDH6A1 [PMID 1527093, 6418146, 10947204, 11238307, 15304357].
- ACAA2 catalyses a step that precedes the step catalysed by ACAT1 [PMID 676035, 3709573, 4721607, 7649996, 7775433, 7923814 and 14 more]; ALDH6A1 [PMID 1527093, 4721607, 6418146, 7649996, 7775433, 7923814 and 11 more]; DBT [PMID 1429740, 2188967, 2914958, 4721607, 7649996, 7775433 and 15 more]; HMGCS2 [PMID 7649996, 7775433, 7893153, 7923814, 9469587, 9568246 and 10 more]; PCCA, PCCB [PMID 3460076, 8188292, 9469587, 9819701, 10407780].
- ACAD8 catalyses a step that precedes the step catalysed by ACADM, ACADS, ACADSB; ECHS1 [PMID 2565344, 3035565, 7558027, 7698750, 8276399, 8824301 and 8 more].
- ACADM catalyses a step that precedes the step catalysed by ACAD8, ACADSB [PMID 1047780, 2565344, 3035565, 7698750, 8276399, 8973539 and 10 more]; ACADS [PMID 1047780, 2565344, 3035565, 7698750, 8276399, 8973539 and 9 more]; ECHS1 [PMID 1047780, 2565344, 3035565, 3597357, 7558027, 7698750 and 19 more]; IVD [PMID 1047780, 8973539, 9214289, 9469587, 9819701, 10407780 and 1 more].
- ACADS catalyses a step that precedes the step catalysed by ACAD8, ACADSB [PMID 2565344, 3035565, 7698750, 8276399, 12359132, 12359260 and 1 more]; ACADM [PMID 2565344, 3035565, 7698750, 8276399, 12359132, 12359260 and 3 more]; ECHS1 [PMID 2565344, 3035565, 3597357, 7558027, 7698750, 8276399 and 9 more]; IVD.
- ACADSB catalyses a step that precedes the step catalysed by ACAD8 [PMID 1047780, 2565344, 3035565, 7698750, 8276399, 8973539 and 8 more]; ACADM [PMID 1047780, 1730577, 1912723, 2565344, 3035565, 7318031 and 14 more]; ACADS [PMID 1047780, 2565344, 3035565, 7698750, 8276399, 8973539 and 9 more]; ECHS1 [PMID 1047780, 1730577, 1912723, 1988037, 2112956, 2565344 and 21 more]; IVD [PMID 1047780, 8973539, 9214289, 9469587, 9819701, 10407780 and 1 more].
- ACAT1 catalyses a step that precedes the step catalysed by ACAA2 [PMID 676035, 3597357, 3709573, 4062874, 4721607, 7649996 and 17 more]; ALDH2; ALDH6A1 [PMID 676035, 1527093, 6418146, 10947204, 17371050, 20167786 and 1 more]; BCKDHA, DBT [PMID 676035, 1429740, 2188967, 2365818, 2914958, 3718468 and 8 more]; BCKDHB [PMID 676035, 1429740, 2188967, 2365818, 2699399, 2914958 and 10 more]; DLD [PMID 676035, 1429740, 1542694, 2188967, 2365818, 2914958 and 19 more]; HMGCS2 [PMID 676035, 3709573, 5725512, 7893153, 11479731, 17371050]; OXCT1 [PMID 10964512, 11756565].
- ALDH6A1 catalyses a step that precedes the step catalysed by ACADM [PMID 1527093, 2565344, 3035565, 7698750, 8276399, 10947204 and 3 more]; ACAT1 [PMID 676035, 1527093, 6418146, 10947204, 17371050]; HMGCS2 [PMID 1527093, 6418146, 7893153, 10947204]; MCCC1, MCCC2 [PMID 10947204, 11170888]; PCCA, PCCB [PMID 1527093, 3460076, 6765947, 8188292, 8434582, 10947204 and 2 more].
- AUH catalyses a step that precedes the step catalysed by HMGCL [PMID 3082934, 8027038, 11129331, 11738050, 12434311].
- BCAT1 catalyses a step that precedes the step catalysed by BCKDHA, BCKDHB [PMID 2365818, 6933702, 9621512].
- BCKDHA catalyses a step that precedes the step catalysed by BCKDHB [PMID 1429740, 2699399, 2914958, 9665099]; PCCA, PCCB [PMID 3718468, 8434582].
- BCKDHB catalyses a step that precedes the step catalysed by BCKDHA; PCCA, PCCB [PMID 3718468, 8434582].
- DBT catalyses a step that precedes the step catalysed by ACAD8 [PMID 1429740, 2365818, 2914958, 11013134]; ACADM [PMID 1429740, 2914958, 11013134]; ACADSB [PMID 1429740, 2914958, 9621512, 11013134]; ACADS, DLD; IVD [PMID 1429740, 2365818, 2914958, 7640268, 9214289]; PCCA, PCCB [PMID 3718468, 8434582].
- DLD catalyses a step that precedes the step catalysed by BCKDHA, HSD17B10; BCKDHB [PMID 1429740, 2699399, 2914958, 9665099, 15355973]; HMGCS2 [PMID 3174635, 7893153, 9045657, 11479731, 12372595, 16049940 and 1 more]; PCCA, PCCB [PMID 3718468, 8434582].
- ECHS1 catalyses a step that precedes the step catalysed by ABAT; ACADM [PMID 1047780, 2565344, 3035565, 7698750, 7923814, 8188708 and 15 more]; ALDH2 [PMID 12654921, 20195903, 20490924]; ALDH6A1 [PMID 1527093, 6418146, 8188708, 10947204, 11580916]; AOX1 [PMID 4452359, 6137188, 7567999, 7834997, 8962082, 11750882]; HIBCH [PMID 8824301, 13457352, 26251176]; HMGCS2 [PMID 7893153, 20195903, 20490924]; HSD17B10 [PMID 1121275, 4452359, 6137188, 7558027, 7567999, 7649996 and 26 more].
- HIBADH catalyses a step that precedes the step catalysed by ABAT [PMID 7527207, 16466957]; ALDH2, AOX1; ALDH6A1 [PMID 1527093, 7527207, 10947204, 13416257, 16466957].
- HIBCH catalyses a step that precedes the step catalysed by ACAA2 [PMID 13457352, 18371312]; ACAT1 [PMID 3709573, 5725512, 8824301, 13457352, 17371050]; ALDH2, ECHS1; ALDH6A1 [PMID 1527093, 8824301, 10947204, 13457352]; BCKDHA, BCKDHB, DBT [PMID 2188967, 2365818, 3718468, 7918575, 8824301, 9621512 and 4 more]; DLD [PMID 2188967, 2365818, 3174635, 3718468, 7918575, 8076640 and 12 more]; HIBADH [PMID 8824301, 13416257, 13457352, 16466957].
- HMGCL catalyses a step that precedes the step catalysed by ACAA2 [PMID 4721607, 7649996, 7775433, 7923814, 8241273, 8440722 and 10 more]; ACAT1 [PMID 676035, 8027038, 8440722, 11129331, 17371050, 20167786 and 1 more]; HMGCS2 [PMID 7893153, 8027038, 8440722, 11129331, 11479731]; OXCT1 [PMID 6016620, 8027038, 8440722, 8751852, 10964512, 11129331 and 1 more].
- HMGCS2 catalyses a step that precedes the step catalysed by ACAA2 [PMID 7649996, 7775433, 7893153, 7923814, 9469587, 9568246 and 10 more]; ACADSB, ALDH2; ACAT1 [PMID 676035, 3709573, 5725512, 7893153, 11479731, 17371050]; ALDH6A1 [PMID 1527093, 6418146, 7893153, 10947204, 11479731]; BCKDHA, DBT [PMID 1429740, 2188967, 2365818, 2914958, 3718468, 7893153 and 6 more]; BCKDHB [PMID 1429740, 2188967, 2365818, 2699399, 2914958, 3718468 and 8 more]; DLD [PMID 1429740, 1542694, 2188967, 2365818, 2914958, 3174635 and 17 more]; HMGCL [PMID 7893153, 8027038, 8440722, 11129331, 11479731].
- HSD17B10 catalyses a step that precedes the step catalysed by ACAA2 [PMID 7567999, 7649996, 7775433, 7846063, 7923814, 7946524 and 15 more]; ALDH2, DLD; HMGCS2 [PMID 7893153, 17143551, 17143552].
- IVD catalyses a step that precedes the step catalysed by ACADM, ACADS, ACADSB.
- MCEE catalyses a step that precedes the step catalysed by MMUT [PMID 1346616, 1670635, 1970180, 1977311, 2567699, 7909321 and 13 more].
- MMUT catalyses a step that precedes the step catalysed by OXCT1 [PMID 1346616, 2567699, 6016620, 8751852, 8990001, 10964512 and 7 more].
- OXCT1 catalyses a step that precedes the step catalysed by ACAA2 [PMID 18371312]; ACAT1 [PMID 3709573, 6016620, 8751852, 10964512, 11756565, 17371050]; HMGCS2 [PMID 6016620, 7893153, 8751852, 10964512, 11479731, 11756565].
- Each of PCCA, PCCB catalyses a step that precedes the step catalysed by MCEE [PMID 3460076, 6765947, 8188292, 8434582, 11481338, 13752080 and 2 more].
- Coenzyme A is consumed under control of ACAA2, ALDH6A1, DBT.
- acetoacetic acid is consumed under control of OXCT1 [PMID 8751852, 11756565].
- acetoacetyl-CoA is consumed under control of HMGCS2.
- acetyl-CoA is consumed under control of ACAT1, HMGCS2.
- water is consumed under control of ALDH2, ALDH6A1, HMGCS2.
- succinyl-CoA is consumed under control of OXCT1.
- (2S,3S)-3-hydroxy-2-methylbutanoyl-CoA is consumed under control of HSD17B10 [PMID 12696021, 15342248].
- (R)-methylmalonyl-CoA is consumed under control of MMUT [PMID 1670635, 1970180, 1977311, 2567699, 7909321, 8990001 and 10 more].
- (S)-methylmalonyl-CoA is consumed under control of MCEE [PMID 11481338, 13934211].
- (3S)-3-hydroxy-3-methylglutaryl-CoA is consumed under control of HMGCL [PMID 8440722, 11111079, 11129331].
- 2-methylacetoacetyl-CoA is consumed under control of ACAA2, HSD17B10.
- 2-methylbutanoyl-CoA is consumed under control of ACADM, ACADS, ACADSB.
- 2-methylcrotonoyl-CoA is consumed under control of ACADM, ECHS1.
- isobutyryl-CoA is consumed under control of ACAD8, ACADM, ACADS, ACADSB.
- 3-methylbut-2-enoyl-CoA is consumed under control of ACADM, MCCC1, MCCC2.
- isovaleryl-CoA is consumed under control of ACADM, IVD.
- trans-3-methylglutaconyl-CoA is consumed under control of AUH [PMID 3082934, 11738050, 12434311].
- propionyl-CoA is consumed under control of PCCA, PCCB [PMID 6765947, 13752080, 16023992].
- Each of L-leucine, L-valine, L-isoleucine is consumed under control of BCAT1 [PMID 6933702, 9165094].
- NAD(+) is consumed under control of ALDH2, ALDH6A1, DLD.
- Each of L-glutamic acid, (S)-3-aminoisobutyric acid is consumed under control of ABAT.
- Each of 3-methyl-2-oxobutanoic acid, lipoamide, 3-methyl-2-oxovaleric acid, 4-methyl-2-oxopentanoic acid, 2-methyl-1-hydroxypropylthiamine diphosphate, 3-Methyl-1-hydroxybutyl-ThPP, thiamine(1+) diphosphate is consumed under control of BCKDHA, BCKDHB.
- hydrogencarbonate is consumed under control of MCCC1, MCCC2 [PMID 7059658, 7356336, 11170888, 11181649, 11406611, 16023992]; PCCA, PCCB [PMID 3460076, 8188292, 8434582].
- Each of S(8)-(2-methylpropanoyl)dihydrolipoamide, S(8)-(3-methylbutanoyl)dihydrolipoamide, S(8)-(2-methylbutanoyl)dihydrolipoamide is consumed under control of DBT.
- dihydrolipoamide is consumed under control of DLD [PMID 15355973].
- methacrylyl-CoA is consumed under control of ACADM; ECHS1 [PMID 9073515, 26251176].
- (S)-methylmalonaldehydic acid is consumed under control of ABAT, ALDH2, ALDH6A1, AOX1.
- (S)-3-hydroxyisobutyryl-CoA is consumed under control of HIBCH [PMID 8824301].
- 3-hydroxyisovaleryl-CoA is consumed under control of ECHS1.
- 2-oxoglutaric acid is consumed under control of ABAT, BCAT1.
- (S)-3-hydroxyisobutyric acid is consumed under control of ECHS1, HIBADH.
- Coenzyme A is used to produce 2-methylbutanoyl-CoA, NADH, acetyl-CoA, dihydrolipoamide, hydrogencarbonate, isobutyryl-CoA, isovaleryl-CoA, propionyl-CoA.
- Each of acetoacetic acid, succinyl-CoA is used to produce acetoacetyl-CoA, succinic acid.
- acetoacetyl-CoA is used to produce (3S)-3-hydroxy-3-methylglutaryl-CoA, Coenzyme A.
- acetyl-CoA is used to produce (3S)-3-hydroxy-3-methylglutaryl-CoA, Coenzyme A, acetoacetyl-CoA.
- water is used to produce (3S)-3-hydroxy-3-methylglutaryl-CoA, Coenzyme A, NADH, methylmalonic acid, propionyl-CoA; hydrogencarbonate [PMID 7011879, 7574487, 7672338, 10677517, 10938543, 11101628 and 10 more].
- (2S,3S)-3-hydroxy-2-methylbutanoyl-CoA is used to produce 2-methylacetoacetyl-CoA [PMID 12696021, 15342248].
- (R)-methylmalonyl-CoA is used to produce succinyl-CoA.
- (S)-methylmalonyl-CoA is used to produce (R)-methylmalonyl-CoA [PMID 11481338, 13934211].
- (3S)-3-hydroxy-3-methylglutaryl-CoA is used to produce acetoacetic acid [PMID 8440722]; acetyl-CoA.
- 2-methylacetoacetyl-CoA is used to produce acetyl-CoA; (2S,3S)-3-hydroxy-2-methylbutanoyl-CoA [PMID 12696021, 15342248]; propionyl-CoA [PMID 17371050].
- 2-methylbutanoyl-CoA is used to produce 2-methylcrotonoyl-CoA.
- 2-methylcrotonoyl-CoA is used to produce (2S,3S)-3-hydroxy-2-methylbutanoyl-CoA, 2-methylbutanoyl-CoA.
- isobutyryl-CoA is used to produce methacrylyl-CoA.
- 3-methylbut-2-enoyl-CoA is used to produce isovaleryl-CoA, trans-3-methylglutaconyl-CoA.
- Each of isovaleryl-CoA, 3-hydroxyisovaleryl-CoA is used to produce 3-methylbut-2-enoyl-CoA.
- trans-3-methylglutaconyl-CoA is used to produce (3S)-3-hydroxy-3-methylglutaryl-CoA.
- propionyl-CoA is used to produce (S)-methylmalonyl-CoA [PMID 6765947, 13752080, 16023992].
- L-leucine is used to produce 4-methyl-2-oxopentanoic acid, L-glutamic acid.
- NAD(+) is used to produce NADH, hydrogencarbonate, hydron, lipoamide, methylmalonic acid, propionyl-CoA.
- L-glutamic acid is used to produce (S)-3-aminoisobutyric acid, 2-oxoglutaric acid.
- L-valine is used to produce 3-methyl-2-oxobutanoic acid, L-glutamic acid.
- Each of 3-methyl-2-oxobutanoic acid, 3-methyl-2-oxovaleric acid is used to produce 2-methyl-1-hydroxypropylthiamine diphosphate.
- L-isoleucine is used to produce 3-methyl-2-oxovaleric acid, L-glutamic acid.
- lipoamide is used to produce S(8)-(2-methylbutanoyl)dihydrolipoamide, S(8)-(2-methylpropanoyl)dihydrolipoamide, S(8)-(3-methylbutanoyl)dihydrolipoamide [PMID 11839747, 12387880, 15576032]; thiamine(1+) diphosphate.
- hydrogencarbonate is used to produce (S)-methylmalonyl-CoA; trans-3-methylglutaconyl-CoA [PMID 7356336, 11181649, 11406611, 16023992].
- S(8)-(2-methylpropanoyl)dihydrolipoamide is used to produce isobutyryl-CoA; dihydrolipoamide [PMID 1429740, 1943690, 2699399, 7963542, 9665099, 10966480].
- dihydrolipoamide is used to produce NADH, hydron; lipoamide [PMID 15355973].
- S(8)-(3-methylbutanoyl)dihydrolipoamide is used to produce isovaleryl-CoA; dihydrolipoamide [PMID 1943690].
- methacrylyl-CoA is used to produce isobutyryl-CoA; (S)-3-hydroxyisobutyryl-CoA [PMID 9073515, 26251176].
- (S)-methylmalonaldehydic acid is used to produce (S)-3-aminoisobutyric acid, 2-oxoglutaric acid, NADH, hydrogen peroxide, hydrogencarbonate, methylmalonic acid, propionyl-CoA.
- (S)-3-hydroxyisobutyryl-CoA is used to produce (S)-3-hydroxyisobutyric acid, Coenzyme A.
- S(8)-(2-methylbutanoyl)dihydrolipoamide is used to produce 2-methylbutanoyl-CoA; dihydrolipoamide [PMID 1943690].
- methylmalonic acid is used to produce (R)-methylmalonyl-CoA.
- 2-oxoglutaric acid is used to produce (S)-methylmalonaldehydic acid, 3-methyl-2-oxobutanoic acid, 3-methyl-2-oxovaleric acid, 4-methyl-2-oxopentanoic acid, L-glutamic acid.
- (S)-3-aminoisobutyric acid is used to produce (S)-methylmalonaldehydic acid, L-glutamic acid.
- (S)-3-hydroxyisobutyric acid is used to produce (S)-methylmalonaldehydic acid.
- 4-methyl-2-oxopentanoic acid is used to produce 3-Methyl-1-hydroxybutyl-ThPP.
- 2-methyl-1-hydroxypropylthiamine diphosphate is used to produce S(8)-(2-methylbutanoyl)dihydrolipoamide, S(8)-(2-methylpropanoyl)dihydrolipoamide, thiamine(1+) diphosphate.
- 3-Methyl-1-hydroxybutyl-ThPP is used to produce S(8)-(3-methylbutanoyl)dihydrolipoamide, thiamine(1+) diphosphate.
- thiamine(1+) diphosphate is used to produce 2-methyl-1-hydroxypropylthiamine diphosphate, 3-Methyl-1-hydroxybutyl-ThPP.
- ABAT controls production of (S)-3-aminoisobutyric acid, (S)-methylmalonaldehydic acid, 2-oxoglutaric acid, L-glutamic acid.
- ACAA2 controls production of acetyl-CoA, propionyl-CoA.
- ACAD8 controls production of methacrylyl-CoA [PMID 9889013, 11013134, 12359132, 14752098].
- ACADM controls production of 2-methylbutanoyl-CoA, 2-methylcrotonoyl-CoA, 3-methylbut-2-enoyl-CoA, isobutyryl-CoA, isovaleryl-CoA; methacrylyl-CoA [PMID 11013134].
- ACADS controls production of 2-methylcrotonoyl-CoA, methacrylyl-CoA.
- ACADSB controls production of 2-methylcrotonoyl-CoA [PMID 10832746, 11013134]; methacrylyl-CoA.
- ACAT1 controls production of Coenzyme A, acetoacetyl-CoA.
- ALDH2 controls production of NADH, methylmalonic acid.
- ALDH6A1 controls production of propionyl-CoA [PMID 1527093, 10947204]; NADH; hydrogencarbonate [PMID 10947204].
- AOX1 controls production of hydrogen peroxide [PMID 43154, 6380540, 11050152, 11306106, 14709625, 22279051]; methylmalonic acid.
- AUH controls production of (3S)-3-hydroxy-3-methylglutaryl-CoA [PMID 3082934, 12434311].
- BCAT1 controls production of 3-methyl-2-oxovaleric acid, 4-methyl-2-oxopentanoic acid, L-glutamic acid; 3-methyl-2-oxobutanoic acid [PMID 16141215].
- BCKDHA controls production of 2-methyl-1-hydroxypropylthiamine diphosphate, 3-Methyl-1-hydroxybutyl-ThPP, S(8)-(2-methylbutanoyl)dihydrolipoamide, S(8)-(2-methylpropanoyl)dihydrolipoamide, S(8)-(3-methylbutanoyl)dihydrolipoamide, thiamine(1+) diphosphate.
- BCKDHB controls production of S(8)-(2-methylpropanoyl)dihydrolipoamide [PMID 2699399, 9665099]; 2-methyl-1-hydroxypropylthiamine diphosphate, 3-Methyl-1-hydroxybutyl-ThPP, S(8)-(2-methylbutanoyl)dihydrolipoamide, S(8)-(3-methylbutanoyl)dihydrolipoamide, thiamine(1+) diphosphate.
- DBT controls production of 2-methylbutanoyl-CoA, dihydrolipoamide, isobutyryl-CoA, isovaleryl-CoA.
- DLD controls production of NADH, hydron; lipoamide [PMID 15355973].
- ECHS1 controls production of (2S,3S)-3-hydroxy-2-methylbutanoyl-CoA, (S)-methylmalonaldehydic acid, 3-methylbut-2-enoyl-CoA; (S)-3-hydroxyisobutyryl-CoA [PMID 9073515, 26251176].
- HIBADH controls production of (S)-methylmalonaldehydic acid.
- HIBCH controls production of (S)-3-hydroxyisobutyric acid, Coenzyme A.
- HMGCL controls production of acetoacetic acid [PMID 8440722]; acetyl-CoA.
- HMGCS2 controls production of Coenzyme A; (3S)-3-hydroxy-3-methylglutaryl-CoA [PMID 1358203, 7893153, 11479731].
- HSD17B10 controls production of (2S,3S)-3-hydroxy-2-methylbutanoyl-CoA; 2-methylacetoacetyl-CoA [PMID 12696021, 15342248].
- IVD controls production of 3-methylbut-2-enoyl-CoA.
- Each of MCCC1, MCCC2 controls production of trans-3-methylglutaconyl-CoA [PMID 7356336, 11170888, 11181649, 11406611, 16023992].
- MCEE controls production of (R)-methylmalonyl-CoA [PMID 11481338, 13934211].
- MMUT controls production of succinyl-CoA.
- OXCT1 controls production of acetoacetyl-CoA, succinic acid.
- Each of PCCA, PCCB controls production of (S)-methylmalonyl-CoA [PMID 6765947, 13752080, 16023992].
- Coenzyme A reacts with (S)-methylmalonaldehydic acid, 2-methylacetoacetyl-CoA, NAD(+), S(8)-(2-methylbutanoyl)dihydrolipoamide, S(8)-(2-methylpropanoyl)dihydrolipoamide, S(8)-(3-methylbutanoyl)dihydrolipoamide, water.
- acetoacetic acid reacts with succinyl-CoA.
- acetoacetyl-CoA reacts with acetyl-CoA, water.
- acetyl-CoA reacts with water.
- water reacts with (S)-methylmalonaldehydic acid, NAD(+).
- Each of 3-methylbut-2-enoyl-CoA, propionyl-CoA reacts with hydrogencarbonate.
- Each of L-leucine, L-valine, L-isoleucine reacts with 2-oxoglutaric acid.
- NAD(+) reacts with (S)-methylmalonaldehydic acid, dihydrolipoamide.
- L-glutamic acid reacts with (S)-methylmalonaldehydic acid.
- Each of 3-methyl-2-oxobutanoic acid, 3-methyl-2-oxovaleric acid, 4-methyl-2-oxopentanoic acid reacts with thiamine(1+) diphosphate.
- lipoamide reacts with 2-methyl-1-hydroxypropylthiamine diphosphate, 3-Methyl-1-hydroxybutyl-ThPP.
- 2-oxoglutaric acid reacts with (S)-3-aminoisobutyric acid.
- 2-methyl-1-hydroxypropylthiamine diphosphate reacts with 3-Methyl-1-hydroxybutyl-ThPP.
- Found in complexes with one another: BCKDHA, BCKDHB [PMID 3593587, 10745006, 14681455, 17329260].

Genes (30): ABAT, ACAA2, ACAD8, ACADM, ACADS, ACADSB, ACAT1, ALDH2, ALDH6A1, AOX1, AUH, BCAT1, BCKDHA, BCKDHB, DBT, DLD, ECHS1, HIBADH, HIBCH, HMGCL, HMGCS2, HSD17B10, IVD, MCCC1, MCCC2, MCEE, MMUT, OXCT1, PCCA, PCCB
Small molecules (47): (2S,3S)-3-hydroxy-2-methylbutanoyl-CoA; (3S)-3-hydroxy-3-methylglutaryl-CoA; (R)-methylmalonyl-CoA; (S)-3-aminoisobutyric acid; (S)-3-hydroxyisobutyric acid; (S)-3-hydroxyisobutyryl-CoA; (S)-methylmalonaldehydic acid; (S)-methylmalonyl-CoA; 2-methyl-1-hydroxypropylthiamine diphosphate; 2-methylacetoacetyl-CoA; 2-methylbutanoyl-CoA; 2-methylcrotonoyl-CoA; 2-oxoglutaric acid; 3-Methyl-1-hydroxybutyl-ThPP; 3-hydroxyisovaleryl-CoA; 3-methyl-2-oxobutanoic acid; 3-methyl-2-oxovaleric acid; 3-methylbut-2-enoyl-CoA; 4-methyl-2-oxopentanoic acid; Coenzyme A; L-glutamic acid; L-isoleucine; L-leucine; L-valine; NAD(+); NADH; S(8)-(2-methylbutanoyl)dihydrolipoamide; S(8)-(2-methylpropanoyl)dihydrolipoamide; S(8)-(3-methylbutanoyl)dihydrolipoamide; acetoacetic acid; acetoacetyl-CoA; acetyl-CoA; dihydrolipoamide; hydrogen peroxide; hydrogencarbonate; hydron; isobutyryl-CoA; isovaleryl-CoA; lipoamide; methacrylyl-CoA; methylmalonic acid; propionyl-CoA; succinic acid; succinyl-CoA; thiamine(1+) diphosphate; trans-3-methylglutaconyl-CoA; water

Pathway: 3-Methylglutaconic Aciduria Type III